MNXR192966: reaction in the MetaNetX namespace

Reaction: S-adenosyl-L-homocysteine + lincomycin + 2 H(+) = S-demethyllincomycin + S-adenosyl-L-methionine
Mass and charge balanced.
EC numbers: 2.1.1

The same reaction in each source database:
- MetaCyc RXN-21216: S-adenosyl-L-methionine + S-demethyllincomycin => S-adenosyl-L-homocysteine + lincomycin A + H+
